EC 4.6.1.14: glycosylphosphatidylinositol diacylglycerol-lyase

Reaction catalysed:
- a 6-(alpha-D-glucosaminyl)-1-(1,2-diacyl-sn-glycero-3-phospho)-1D-myo-inositol = 6-(alpha-D-glucosaminyl)-1D-myo-inositol 1,2-cyclic phosphate + a 1,2-diacyl-sn-glycerol
Other names: (glycosyl)phosphatidylinositol-specific phospholipase C; 6-(alpha-D-glucosaminyl)-1-phosphatidyl-1D-myo-inositol diacylglycerol-lyase (1,2-cyclic-phosphate-forming); glycosyl inositol phospholipid anchor-hydrolyzing enzyme; glycosylphosphatidylinositol-phospholipase C; glycosylphosphatidylinositol-specific phospholipase C; GPI-PLC; GPI-specific phospholipase C; variant-surface-glycoprotein phospholipase C; VSG-lipase
Comments:
- This enzyme is also active when O-4 of the glucosamine is substituted by carrying the oligosaccharide that can link a protein to the structure.
- It therefore cleaves proteins from the lipid part of the glycosylphostphatidylinositol (GPI) anchors.
- In some cases, the long-chain acyl group at the sn-1 position of glycerol is replaced by an alkyl or alk-1-enyl group.
- In other cases, the diacylglycerol is replaced by ceramide.
- The only characterized enzyme with this specificity is from Trypanosoma brucei, where the acyl groups are myristoyl, but the function of the trypanosome enzyme is unknown.
- Substitution on O-2 of the inositol blocks action of this enzyme.
- It is not identical with EC 3.1.4.50.
- Formerly EC 3.1.4.47.
Class: Lyases (EC 4.-.-.-) > Phosphorus-oxygen lyases (EC 4.6.-.-) > Phosphorus-oxygen lyases (EC 4.6.1.-)
Rhea reactions: a 6-(alpha-D-glucosaminyl)-1-(1,2-diacyl-sn-glycero-3-phospho)-1D-myo-inositol = 6-(alpha-D-glucosaminyl)-1D-myo-inositol 1,2-cyclic phosphate + a 1,2-diacyl-sn-glycerol (RHEA:14333)

Swiss-Prot proteins (2 in 2 organisms):
- Trypanosoma brucei brucei: P09194
- Trypanosoma cruzi: O15886
